luteolin 3'-glucuronide
Mus musculus, Comparative Toxicogenomics Database, MeSH C428530

Interactions in context:
- luteolin 3'-glucuronide inhibits the reaction [Lipopolysaccharides results in increased expression of CCL2 mRNA] (PMID 27170112)
- luteolin 3'-glucuronide inhibits the reaction [Lipopolysaccharides results in increased expression of CCL3 mRNA] (PMID 27170112)
- luteolin 3'-glucuronide inhibits the reaction [Lipopolysaccharides results in increased expression of CCL5 mRNA] (PMID 27170112)
- luteolin 3'-glucuronide inhibits the reaction [Lipopolysaccharides results in increased expression of IL1B mRNA] (PMID 27170112)
- luteolin 3'-glucuronide inhibits the reaction [Lipopolysaccharides results in increased expression of IL6 mRNA] (PMID 27170112)
- luteolin 3'-glucuronide inhibits the reaction [Lipopolysaccharides results in increased expression of JUNB mRNA] (PMID 27170112)
- luteolin 3'-glucuronide inhibits the reaction [Lipopolysaccharides results in increased expression of NFKB1 mRNA] (PMID 27170112)

Effects on cell and tissue processes:
- luteolin 3'-glucuronide inhibits the reaction [Lipopolysaccharides results in increased positive regulation of inflammatory response], in RAW 264.7 Cells (PMID 27170112)
- luteolin 3'-glucuronide inhibits the reaction [Lipopolysaccharides results in increased production of molecular mediator involved in inflammatory response], in RAW 264.7 Cells (PMID 27170112)
